Reactions and enzymes of one metabolic pathway
- 2-deoxy-scyllo-inosose synthase (EC 4.2.3.124): D-glucose 6-phosphate = 2-deoxy-L-scyllo-inosose + phosphate
   note: multi-step reaction; natural substrates, multi-step reaction
   ids: KEGG R08617; MetaCyc RXN-13116; SABIO-RK 12961; BRENDA BR50122
- 2-deoxystreptamine N-acetyl-D-glucosaminyltransferase (EC 2.4.1.283): UDP-N-acetyl-alpha-D-glucosamine + 2-deoxystreptamine = UDP + 2'-N-acetylparomamine
   note: natural substrates
   ids: KEGG R08894; MetaCyc RXN-13122; BRENDA BR50179
- L-glutamine:2-deoxy-scyllo-inosose aminotransferase (EC 2.6.1.100); glutamine-scyllo-inositol transaminase (EC 2.6.1.50): L-glutamine + 2-deoxy-scyllo-inosose = 2-oxoglutaramate + 2-deoxy-scyllo-inosamine
   note: natural substrates
   ids: KEGG R08890; MetaCyc RXN-13117; BRENDA BR50432
- L-glutamine:3-amino-2,3-dideoxy-scyllo-inosose aminotransferase (EC 2.6.1.101); glutamine-scyllo-inositol transaminase (EC 2.6.1.50): L-glutamine + 3-amino-2,3-dideoxy-scyllo-inosose = 2-oxoglutaramate + 2-deoxystreptamine
   note: natural substrates
   ids: KEGG R08891; MetaCyc RXN-13119; BRENDA BR50433,BS356687
- 2'-N-acetylparomamine deacetylase (EC 3.5.1.112): 2'-N-acetylparomamine + H2O = paromamine + acetate
   note: natural substrates
   ids: KEGG R08895; MetaCyc RXN-13123; BRENDA BR50322
- 2-deoxy-scyllo-inosamine dehydrogenase (EC 1.1.1.329): 2-deoxy-scyllo-inosamine + NADP+ = 3-amino-2,3-dideoxy-scyllo-inosose + NADPH + H+
   note: natural substrates
   ids: MetaCyc RXN-13118; BRENDA BR50138
- 2-deoxy-scyllo-inosamine dehydrogenase (EC 1.1.1.329): 2-deoxy-scyllo-inosamine + NAD+ = 3-amino-2,3-dideoxy-scyllo-inosose + NADH + H+
   note: natural substrates
   ids: KEGG R08892; MetaCyc RXN-13118_WOP; BRENDA BR50138_WOP
Gene names in square brackets are Swiss-Prot proteins with that EC number.

Pathway: paromamine biosynthesis I (MetaCyc pathway; reactions matched in BKMS-react)